Regulatory role of short-chain fatty acids in inflammatory bowel disease
Regulatory role of short-chain fatty acids in inflammatory bowel disease. Zhilin Zhang, et al. Cell Commun Signal. 2022;20:64. PMC9097439, F1

Dietary fiber is digested by intestinal microorganisms to form short-chain fatty acids, which exert anti-inflammatory activities through the G protein-coupled receptor pathway and histone acetylase. The cytokines refer to interleukin 23, interleukin 17 and interleukin beta, etc. They are produced by activation of innate and adaptive immunity after the microbiota is recognized by the immune system and are important contributors to the development of IBD. The Figures in this review were created with BioRender.com

Possible Homo sapiens genes, matched automatically to the figure's text: NFKB1, GLS2, HDAC9, HDAC1, HDAC2, HDAC3, HDAC8, HDAC4, HDAC5, HDAC7, HDAC6, HDAC10, SIRT1, SIRT2, SIRT3, SIRT4, SIRT5, SIRT6, SIRT7, HDAC11, HCAR2, FFAR2, FFAR3
